Ortholog: glyoxylate reductase
KEGG ortholog K00015
Symbol: gyaR, GOR1
EC: 1.1.1.26

Reactions catalysed:
* Glycolate + NAD+ <=> Glyoxylate + NADH + H+ (R00717)
* D-Glycerate + NAD+ <=> Hydroxypyruvate + NADH + H+ (R01388)

Pathways:
* Glyoxylate and dicarboxylate metabolism (map00630)
* Metabolic pathways (map01100)
* Biosynthesis of secondary metabolites (map01110)
* Microbial metabolism in diverse environments (map01120)

Functional classification:
* Enzymes > 1. Oxidoreductases > 1.1  Acting on the CH-OH group of donors > 1.1.1  With NAD+ or NADP+ as acceptor > 1.1.1.26  glyoxylate reductase

Genes in model organisms:
* Saccharomyces cerevisiae (budding yeast): GOR1
* Schizosaccharomyces pombe (fission yeast): gor1

Cross-references:
* COG: COG1052
* GO: 0047964

References:
* Rintala E et al. The ORF YNL274c (GOR1) codes for glyoxylate reductase in Saccharomyces cerevisiae. Yeast 24:129-36 (2007) doi:10.1002/yea.1434
